Reaction catalysed:
- a long-chain fatty acid + ATP + CoA = a long-chain fatty acyl-CoA + AMP + diphosphate
Rhea reactions: a long-chain fatty acid + ATP + CoA = a long-chain fatty acyl-CoA + AMP + diphosphate (RHEA:15421)
Cofactors recorded on its proteins: Mg(2+) (38)
Pathways recorded on its proteins:
- Lipid metabolism; fatty acid biosynthesis (13)
- Lipid metabolism; fatty acid metabolism (11)
- Lipid metabolism; fatty acid beta-oxidation (8)
- Steroid metabolism; cholesterol metabolism (5)

Swiss-Prot proteins (90 in 28 organisms):
- Arabidopsis thaliana (Mouse-ear cress): LACS1 (O22898), LACS2 (Q9XIA9), LACS3 (Q9C7W4), LACS4 (Q9T0A0), LACS5 (Q9T009), LACS6 (Q8LPS1), LACS7 (Q8LKS5), LACS8 (Q9SJD4), LACS9 (Q9CAP8)
- Bacillus subtilis (strain 168): lcfA (P94547), lcfB (O07610)
- Bos taurus (Bovine): ACSBG1 (Q2KHW5), SLC27A1 (Q3ZKN0)
- Cavia porcellus (Guinea pig): ACSL1 (Q9JID6)
- Dictyostelium discoideum (Social amoeba): fcsA (Q55DR6), fcsB (Q1ZXQ4)
- Drosophila melanogaster (Fruit fly): bgm (Q9V3S9), hll (Q9V3U0)
- Escherichia coli (strain K12): fadD (P69451)
- Escherichia coli O157:H7: fadD (Q8XDR6)
- Escherichia coli O6:H1 (strain CFT073 / ATCC 700928 / UPEC): fadD (P69452)
- Gallus gallus (Chicken): ACSBG2 (Q5ZKR7)
- Haemophilus influenzae (strain ATCC 51907 / DSM 11121 / KW20 / Rd): fadD (P46450), HI_0002 (P44446)
- Homo sapiens (Human): ACSBG1 (Q96GR2), ACSBG2 (Q5FVE4), ACSL1 (P33121), ACSL3 (O95573), ACSL4 (O60488), ACSL5 (Q9ULC5), ACSL6 (Q9UKU0), SLC27A1 (Q6PCB7), SLC27A2 (O14975), SLC27A3 (Q5K4L6), SLC27A4 (Q6P1M0), SLC27A5 (Q9Y2P5), SLC27A6 (Q9Y2P4)
- Macaca fascicularis (Crab-eating macaque) (Cynomolgus monkey): ACSBG1 (Q4R4P9), SLC27A4 (Q4R3Y4)
- Mus musculus (Mouse): Acsbg1 (Q99PU5), Acsbg2 (Q2XU92), Acsl1 (P41216), Acsl3 (Q9CZW4), Acsl4 (Q9QUJ7), Acsl5 (Q8JZR0), Acsl6 (Q91WC3), Slc27a1 (Q60714), Slc27a2 (O35488), Slc27a3 (O88561), Slc27a4 (Q91VE0), Slc27a5 (Q4LDG0), Slc27a6 (E9Q9W4)
- Mycobacterium bovis (strain ATCC BAA-935 / AF2122/97): fadD15 (Q7TYX8), fadD17 (Q7TWC5), fadD19 (Q7TWB7)
- Mycobacterium marinum (strain ATCC BAA-535 / M): fadD15 (B2HGV4), fadD17 (B2HHZ8), fadD19 (B2HI05)
- Mycobacterium tuberculosis (strain ATCC 25618 / H37Rv): fadD13 (P9WQ37), fadD15 (O53521), fadD17 (O53551), fadD19 (P9WQ51), fadD6 (O05307), fadD8 (O06417)
- Mycobacterium tuberculosis (strain CDC 1551 / Oshkosh): fadD13 (P9WQ36), fadD19 (P9WQ50)
- Mycolicibacterium smegmatis (strain ATCC 700084 / mc(2)155) (Mycobacterium smegmatis): fadD19 (A0R4Q2)
- Pongo abelii (Sumatran orangutan) (Pongo pygmaeus abelii): ACSL3 (Q5R668), SLC27A4 (Q5RDY4)
- Rattus norvegicus (Rat): Acsbg1 (Q924N5), Acsbg2 (A1L1K7), Acsl1 (P18163), Acsl3 (Q63151), Acsl4 (O35547), Acsl5 (O88813), Acsl6 (P33124), Slc27a1 (P97849), Slc27a2 (P97524), Slc27a5 (Q9ES38)
- Saccharomyces cerevisiae (strain ATCC 204508 / S288c) (Baker's yeast): FAA1 (P30624), FAA2 (P39518), FAA3 (P39002), FAA4 (P47912)
- Salmonella typhi: fadD (P63522)
- Salmonella typhimurium (strain LT2 / SGSC1412 / ATCC 700720): fadD (P63521)
- Schizosaccharomyces pombe (strain 972 / ATCC 24843) (Fission yeast): lcf1 (O60135), lcf2 (Q9P7D7)
- Thermus thermophilus (strain ATCC 27634 / DSM 579 / HB8): TTHA0604 (Q5SKN9)
- Xenopus laevis (African clawed frog): acsbg2 (Q7ZYC4)
- Yersinia pestis: fadD (Q8ZES9)

This is EC 6.2.1.3, long-chain-fatty-acid--CoA ligase.
Other names: acyl-activating enzyme; acyl-CoA synthetase; fatty acid thiokinase (long chain); lignoceroyl-CoA synthase
Class: Ligases (EC 6.-.-.-) > Forming carbon-sulfur bonds (EC 6.2.-.-) > Acid--thiol ligases (EC 6.2.1.-)
Comments:
- Acts on a wide range of long-chain saturated and unsaturated fatty acids, but the enzymes from different tissues show some variation in specificity.
- The liver enzyme acts on acids from C6 to C20; that from brain shows high activity up to C24.
